MNXR170330: (13E)-labda-7,13-dien-15-yl-diphosphate diphosphate-lyase [labda-7,13(16),14-triene-forming]

Reaction: diphosphate (MNXM11) + labda-7,13(16),14-triene (MNXM745481) = (13E)-labda-7,13-dien-15-yl diphosphate (MNXM4155)
Mass and charge balanced.
Compounds:
- diphosphate (MNXM11; chebi:33019), HO7P2, charge -3, SMILES [H]OP(=O)([O-])OP(=O)([O-])[O-]
- labda-7,13(16),14-triene (MNXM745481; chebi:138301), C20H32, charge 0, SMILES C=CC(=C)CC[C@H]1C(C)=CC[C@H]2C(C)(C)CCC[C@]12C
- (13E)-labda-7,13-dien-15-yl diphosphate (MNXM4155; chebi:63682), C20H33O7P2, charge -3, SMILES CC1=CC[C@H]2C(C)(C)CCC[C@]2(C)[C@H]1CC/C(C)=C/COP(=O)([O-])OP(=O)([O-])[O-]
EC numbers: 4.2.3.192 (labda-7,13(16),14-triene synthase)

The same reaction in each source database:
- KEGG R11859 ((13E)-labda-7,13-dien-15-yl-diphosphate diphosphate-lyase [labda-7,13(16),14-triene-forming]): (13E)-Labda-7,13-dien-15-yl diphosphate <=> Labda-7,13(16),14-triene + Diphosphate
- MetaCyc RXN-18983: (13E)-labda-7,13-dien-15-yl diphosphate => labda-7,13(16),14-triene + diphosphate
- Rhea 54636: (13E)-labda-7,13-dien-15-yl diphosphate = labda-7,13(16),14-triene + diphosphate
- ModelSEED rxn47702: (13E)-labda-7,13-dien-15-yl diphosphate = PPi + H+ + labda-7,13(16),14-triene
